Kinetic measurements of one enzymatic reaction
Escherichia coli: sulfate adenylyltransferase (EC 2.7.7.4), cysD (P21156), cysN (P23845), cysD (P21156). Source: Allosteric and catalytic functions of the PPi-binding motif in the ATP sulfurylase-GTPase system (PMID 14506286).
  reverse direction
  values for wildtype, pH 8.0, 25.0 °C: Km(Diphosphate) 5.2e-05 M, Km(Adenylylsulfate) 0.0001 M, kcat(Diphosphate) 0.6 s^-1, kcat(Adenylylsulfate) 0.6 s^-1
  values for mutant S40A, pH 8.0, 25.0 °C: Km(Diphosphate) 0.0018 M, Km(Adenylylsulfate) 0.00049 M, kcat(Diphosphate) 3.2 s^-1, kcat(Adenylylsulfate) 3.2 s^-1
  values for mutant G37A, pH 8.0, 25.0 °C: Km(Adenylylsulfate) 0.00068 M, Km(Diphosphate) 0.0083 M, kcat(Adenylylsulfate) 0.051 s^-1, kcat(Diphosphate) 0.051 s^-1
  values for mutant S35A, pH 8.0, 25.0 °C: Km(Adenylylsulfate) 0.00013 M, Km(Diphosphate) 0.00016 M, kcat(Adenylylsulfate) 0.85 s^-1, kcat(Diphosphate) 0.85 s^-1
Escherichia coli: sulfate adenylyltransferase (EC 2.7.7.4), cysD (P21156), cysN (P23845), cysN (P23845). Source: Allosteric and catalytic functions of the PPi-binding motif in the ATP sulfurylase-GTPase system (PMID 14506286).
  reverse direction; recombinant; pH 8, 25 °C; Km(Diphosphate) 5.2e-05 ± 2e-06 M, concentration(unknown compound) 2.6e-07 M, Km(Adenylylsulfate) 0.0001 ± 5e-06 M, Ki(Diphosphate) 9.8e-05 ± 8e-06 M, Ki(Adenylylsulfate) 0.0002 ± 2e-05 M, concentration(Diphosphate) 0.00015 to 0.0008 M, concentration(Adenylylsulfate) 8e-05 to 0.002 M, kcat 0.6 ± 0.008 s^-1
  reverse direction
Homo sapiens: sulfate adenylyltransferase (EC 2.7.7.4).
  forward direction; rate law Michaelis-Menten; recombinant; pH 8, 37 °C; kcat 0.017 s^-1, Km(ATP) 8e-05 M, concentration(ATP) 0 to 0.005 M, concentration(Sulfate) 0.01 M, kcat/Km(ATP) 210 M^-1 s^-1
  forward direction; rate law Michaelis-Menten; recombinant; pH 8, 37 °C; Km(ATP) 0.00038 M, kcat/Km(ATP) 610 M^-1 s^-1, concentration(Sulfate) 0.01 M, concentration(ATP) 0 to 0.005 M, kcat 0.23 s^-1
  forward direction; rate law Michaelis-Menten; recombinant; pH 8, 37 °C; Km(ATP) 0.00036 M, concentration(ATP) 0 to 0.005 M, kcat/Km(ATP) 1200 M^-1 s^-1, kcat 0.44 s^-1, concentration(Sulfate) 0.01 M
  forward direction; rate law Michaelis-Menten; recombinant; pH 8, 37 °C; kcat/Km(Sulfate) 45 M^-1 s^-1, kcat 0.019 s^-1, Km(Sulfate) 0.00043 M, concentration(ATP) 0.005 M, concentration(Sulfate) 0 to 0.01 M
  forward direction; rate law Michaelis-Menten; recombinant; pH 8, 37 °C; kcat 0.33 s^-1, concentration(ATP) 0.005 M, Km(Sulfate) 0.0023 M, concentration(Sulfate) 0 to 0.01 M, kcat/Km(Sulfate) 150 M^-1 s^-1
  forward direction; rate law Michaelis-Menten; recombinant; pH 8, 37 °C; concentration(Sulfate) 0 to 0.01 M, kcat/Km(Sulfate) 230 M^-1 s^-1, concentration(ATP) 0.005 M, Km(Sulfate) 0.0022 M, kcat 0.5 s^-1
Homo sapiens: sulfate adenylyltransferase (EC 2.7.7.4), PAPSS1 (O43252). Source: Human 3`-phosphoadenosine 5`-phosphosulfate synthetase (isoform 1, brain): kinetic properties of the adenosine triphosphate sulfurylase and adenosine 5`-phosphosulfate kinase domains (PMID 15065880).
  forward direction; tissue brain; rate law Michaelis-Menten; recombinant; pH 8, 30 °C; concentration(Sulfate) 0.005 M, Vmax 1.283e-05 mol s^-1 g^-1, Km(ATP) 0.00015 M, concentration(ATP) 0 to 0.005 M
  forward direction; tissue brain; rate law Michaelis-Menten; recombinant; pH 8, 30 °C; concentration(ATP) 0 to 0.004 M, Km(ATP) 0.0004 M, Vmax 9.167e-06 mol s^-1 g^-1, concentration(Sulfate) 0.0004 M
  forward direction; tissue brain; rate law Michaelis-Menten; recombinant; pH 8, 30 °C; concentration(Sulfate) 0 to 0.005 M, Km(Sulfate) 0.00016 M, Vmax 1.283e-05 mol s^-1 g^-1, concentration(ATP) 0.005 M
  reverse direction; tissue brain; rate law Michaelis-Menten; recombinant; pH 8, 30 °C; concentration(Diphosphate) 0.0005 M, Vmax 0.0003117 mol s^-1 g^-1, Km(Adenylylsulfate) 4.8e-06 M, concentration(Adenylylsulfate) 0 to 0.00014 M
  reverse direction; tissue brain; rate law Michaelis-Menten; recombinant; pH 8, 30 °C; concentration(Adenylylsulfate) 0.0002 M, Km(Diphosphate) 3.46e-05 M, Vmax 0.0003117 mol s^-1 g^-1, concentration(Diphosphate) 0 to 0.00014 M
  forward direction; tissue brain; rate law Random Bi Bi (modified); recombinant; pH 8, 30 °C; Km(Sulfate) 0.00016 M, Kd(Sulfate) 0.0017 M, Ki(Adenylylsulfate) 1.8e-08 M, Kd(ATP) 0.0011 M, concentration(Sulfate) 0 to 0.005 M, Km(ATP) 0.00015 M, concentration(ATP) 0 to 0.005 M, concentration(Adenylylsulfate) 0 to 0.00012 M, Vmax 1.283e-05 mol s^-1 g^-1
  forward direction; tissue brain; rate law Michaelis-Menten; recombinant; pH 8, 30 °C; concentration(ATP) 0.0025 M, concentration(Sulfate) 0 to 0.005 M, Km(Sulfate) 0.00019 M, Vmax 1.267e-05 mol s^-1 g^-1
  forward direction; tissue brain; inhibited by Chlorate; rate law Random Bi Bi (modified); recombinant; pH 8, 30 °C; concentration(Sulfate) 0 to 0.005 M, concentration(Adenylylsulfate) 0 to 0.00012 M, IC50(Chlorate) 0.00011 M, Kd(ATP) 0.0011 M, Ki(Chlorate) 1.4e-05 M, Kd(Sulfate) 0.0017 M, Ki(Adenylylsulfate) 1.8e-08 M, Vmax 1.283e-05 mol s^-1 g^-1, Km(ATP) 0.00015 M, concentration(ATP) 0 to 0.005 M, Km(Sulfate) 0.00016 M
Penicillium chrysogenum: sulfate adenylyltransferase (EC 2.7.7.4).
  forward direction; rate law Michaelis-Menten; recombinant; pH 8, 30 °C; Keq 3.2e-07, Km(Sulfate) 0.00029 M, Kd(Sulfate) 0.0014 M, Km(ATP) 0.00021 M, Kd(ATP) 0.0009 M, kcat 10.8 s^-1, Vmax 0.00017 katal g^-1
Penicillium chrysogenum: sulfate adenylyltransferase (EC 2.7.7.4), met3 (Q12650). Source: Kinetic and stability properties of Penicillium chrysogenum ATP sulfurylase missing the C-terminal regulatory domain (PMID 14613928).
  forward direction; rate law Michaelis-Menten; recombinant; pH 8, 30 °C; Km(Sulfate) 0.0036 M, Keq 1.2e-07, kcat 1.8 s^-1, Km(ATP) 0.0026 M, Vmax 4.167e-05 katal g^-1, Ki(ATP) 0.0011 M, Ki(Sulfate) 0.0014 M
  reverse direction; rate law Michaelis-Menten; recombinant; pH 8, 30 °C; kcat 73.3 s^-1, Km(Adenylylsulfate) 4e-07 M, Ki(Adenylylsulfate) 6.2e-08 M, Vmax 0.00115 katal g^-1, Km(Diphosphate) 9.2e-06 M
  reverse direction; rate law Michaelis-Menten; recombinant; pH 8, 30 °C; Vmax 0.00105 katal g^-1, Ki(Adenylylsulfate) 5.1e-07 M, Km(Adenylylsulfate) 5e-07 M, kcat 46.6 s^-1, Km(Diphosphate) 2.5e-05 M
Saccharomyces cerevisiae: sulfate adenylyltransferase (EC 2.7.7.4).
  forward direction; recombinant; pH 8; Km(Sulfate) 0.00065 ± 8.8e-05 M, concentration(unknown compound) 6e-07 M, kcat 0.86 ± 0.031 s^-1, Ki(Sulfate) 0.0032 ± 0.00085 M, Ki(ATP) 0.0004 ± 9.3e-05 M, Km(ATP) 8.2e-05 ± 1.3e-05 M, concentration(Sulfate) 0.0002 to 0.005 M, concentration(ATP) 4e-05 to 0.001 M
Spinacia oleracea: sulfate adenylyltransferase (EC 2.7.7.4). Source: ATP sulfurylase from higher plants: kinetic and structural characterization of the chloroplast and cytosol enzymes from spinach leaf (PMID 8274013).
  reverse direction; tissue leaf; inhibited by beta-Methylene adenylylsulfate; rate law Inhibition; pH 8, 30 °C; concentration(Diphosphate) 0.0005 M, Ki(beta-Methylene adenylylsulfate) 2.5e-06 M, concentration(Adenylylsulfate) 9e-06 to 1.4e-05 M
  reverse direction; tissue leaf; inhibited by beta-Fluoro-ADP; rate law Inhibition; pH 8, 30 °C; concentration(Diphosphate) 0.0005 M, Ki(beta-Fluoro-ADP) 4.7e-06 M, concentration(Adenylylsulfate) 9e-06 to 1.4e-05 M
  reverse direction; tissue leaf; inhibited by ADP; rate law Inhibition; pH 8, 30 °C; Ki(ADP) 8.7e-05 M, concentration(Adenylylsulfate) 9e-06 to 1.4e-05 M, concentration(Diphosphate) 0.0005 M
  reverse direction; tissue leaf; inhibited by AMP; rate law Inhibition; pH 8, 30 °C; Ki(AMP) 0.000165 M, concentration(Adenylylsulfate) 9e-06 to 1.4e-05 M, concentration(Diphosphate) 0.0005 M
  reverse direction; tissue leaf; inhibited by Adenosine 5'-phosphoramidate; rate law Inhibition; pH 8, 30 °C; concentration(Diphosphate) 0.0005 M, concentration(Adenylylsulfate) 9e-06 to 1.4e-05 M, Ki(Adenosine 5'-phosphoramidate) 0.00024 M
  reverse direction; tissue leaf; inhibited by Adenosine 5'-monosulfate; rate law Inhibition; pH 8, 30 °C; Ki(Adenosine 5'-monosulfate) 0.00025 M, concentration(Adenylylsulfate) 9e-06 to 1.4e-05 M, concentration(Diphosphate) 0.0005 M
  reverse direction; tissue leaf; inhibited by Adenosine 3',5'-bisphosphate; rate law Inhibition; pH 8, 30 °C; concentration(Diphosphate) 0.0005 M, Ki(Adenosine 3',5'-bisphosphate) 0.00035 M, concentration(Adenylylsulfate) 9e-06 to 1.4e-05 M
  reverse direction; tissue leaf; inhibited by NAD+; rate law Inhibition; pH 8, 30 °C; concentration(Diphosphate) 0.0005 M, concentration(Adenylylsulfate) 9e-06 to 1.4e-05 M, Ki(NAD+) 0.0009 M
  forward direction; tissue leaf; cofactor Mg2+; rate law Rapid equilibrium ordered; pH 8, 30 °C; Vmax 0.0002683 mol s^-1 g^-1, concentration(Sulfate) 0 to 0.04 M, Ki(ATP) 0.00085 ± 2e-05 M, Ki(Sulfate) 0.0047 ± 0.0007 M, concentration(unknown compound) 0.0001 to 0.0003 mg/ml, concentration(Mg2+) 0.005 M, concentration(ATP) 0 to 0.002 M, Km(Sulfate) 0.00025 ± 6e-05 M, Km(ATP) 4.6e-05 ± 4e-06 M, kcat 13 s^-1
  forward direction; tissue leaf; cofactor Mg2+; rate law Rapid equilibrium ordered; pH 8, 30 °C; Km(ATP) 0.00024 M, kcat 12 s^-1, Ki(ATP) 0.0014 M, concentration(Mg2+) 0.005 M, Ki(Sulfate) 0.0055 M, Km(Sulfate) 0.00087 M, Vmax 0.0002433 mol s^-1 g^-1
  reverse direction; tissue leaf; cofactor Mg2+; pH 8, 30 °C; Km(Adenylylsulfate) 3.7e-07 ± 3e-08 M, concentration(Adenylylsulfate) 5e-05 M, Keq 2.13e-07, Km(Diphosphate) 1e-05 ± 2e-06 M, kcat 218 s^-1, Vmax 0.00445 mol s^-1 g^-1, concentration(Mg2+) 0.005 M, concentration(Diphosphate) 0.0005 M, Ki(Adenylylsulfate) 6.4e-08 ± 6e-09 M
  reverse direction; tissue leaf; cofactor Mg2+; pH 8, 30 °C; kcat 202 s^-1, Keq 9.1e-11 M, Ki(Adenylylsulfate) 1.1e-07 M, Km(Adenylylsulfate) 5.3e-07 M, concentration(Diphosphate) 0.0005 M, concentration(Mg2+) 0.005 M, concentration(Adenylylsulfate) 5e-05 M, Vmax 0.004117 mol s^-1 g^-1, Km(Diphosphate) 1.7e-05 M
  forward direction; tissue leaf; cofactor Mg2+; rate law Product inhibition; pH 8, 30 °C; Ki(Diphosphate) 4.3e-06 M, concentration(Mg2+) 0.005 M, Ki(Diphosphate) 1.4e-06 M, concentration(ATP) 0.0035 M, concentration(unknown compound) 0.0001 to 0.0003 mg/ml, concentration(Diphosphate) 0 to 2e-05 M, concentration(Sulfate) 0.0001 to 0.03 M

Reaction: ATP + Sulfate <-> Diphosphate + Adenylylsulfate (SABIO-RK)